Reaction: cyclooctat-9-ene-5,7-diol (MNXM148175) + a reduced two electron carrier (MNXM36) + O2 (MNXM735438) = cyclooctatin (MNXM149006) + Acceptor (MNXM8975) + H2O (WATER)
Not balanced or not checked.
Compounds:
- cyclooctat-9-ene-5,7-diol (MNXM148175; chebi:141020), C20H34O2, charge 0, SMILES CC(C)[C@H]1CC[C@]2(C)C[C@H]3[C@@H]([C@H](O)C[C@H]3C)[C@@](C)(O)C/C=C/12
- a reduced two electron carrier (MNXM36; metacycM:Donor-H2), H4*, charge 0, SMILES [H][*]([H])([H])[H]
- O2 (MNXM735438; chebi:15379), O2, charge 0, SMILES O=O
- cyclooctatin (MNXM149006; chebi:78370), C20H34O3, charge 0, SMILES CC(C)[C@H]1CC[C@]2(C)C[C@@H]3[C@H](CO)C[C@@H](O)[C@H]3[C@@](C)(O)C/C=C/12
- Acceptor (MNXM8975; keggC:C00028)
- H2O (WATER; mnx:WATER), H2O, charge 0, SMILES [H]O[H]

The same reaction in each source database:
- MetaCyc: cyclooctat-9-en-5,7-diol + dioxygen + a reduced two electron carrier => cyclooctatin + H2O + an oxidized electron carrier
- ModelSEED: O2 + Donor-H2 + cyclooctat-9-en-5,7-diol = H2O + Acceptor + cyclooctatin

Names: CotB4; cyclooctatin synthase
EC numbers: 1.14.99.62 (cyclooctatin synthase)
Source identifiers: MetaCyc RXN-15430, ModelSEED rxn47139
MetaNetX MNXR119357
